Target: PIGA
Organism: Homo sapiens
Identifier: P37287
Protein name: Phosphatidylinositol N-acetylglucosaminyltransferase subunit A

Regulation collected from pathway and interaction resources:
- Binding partners, no direction known: DPM2 [HPRD, IntAct; PMID 10944123]; PIGC [HINT, SPIKE; PMID 10944123, 9463366, 16189514]; PIGH [BioGRID, HINT, HPRD, IntAct, SPIKE; PMID 8900170, 10944123, 33961781, 9463366, 16189514]; PIGP [BioGRID, HINT, IntAct; PMID 10944123, 33961781]; PIGQ [HINT, HPRD, IntAct, SPIKE; PMID 10944123, 16162815, 9463366, 16189514]

Intercellular roles and location: intracellular, ligand, transmembrane, transmembrane predicted